Relations between molecules in a Homo sapiens pathway from HumanCyc.
These relations were computed from reaction records, so a cited paper may support only one of the underlying steps.

DERA catalyses a step that precedes the step catalysed by ALDH1B1, ALDH3A1, ALDH3B1, ALDH3B2.
PGM2 catalyses a step that precedes the step catalysed by DERA [PMID 17804405, 25229427].
acetaldehyde is consumed under control of ALDH1B1 [PMID 18196, 4065146, 7779080, 10631996, 18983992, 18983993 and 3 more]; ALDH3A1 [PMID 12616643, 18940187]; ALDH3B1, ALDH3B2 [PMID 12616643].
2-deoxy-alpha-D-ribose 1-phosphate(2-) is consumed under control of PGM2 [PMID 17804405].
coenzyme A(4-) is consumed under control of ALDH1B1; ALDH3A1, ALDH3B1, ALDH3B2 [PMID 6884990, 12810727].
2-deoxy-D-ribofuranose 5-phosphate(2-) is consumed under control of DERA.
acetaldehyde is used to produce acetyl-CoA(4-).
2-deoxy-alpha-D-ribose 1-phosphate(2-) is used to produce 2-deoxy-D-ribofuranose 5-phosphate(2-).
coenzyme A(4-) is used to produce acetyl-CoA(4-) [PMID 238571, 676035, 1121274, 1127438, 1358203, 1371749 and 117 more].
2-deoxy-D-ribofuranose 5-phosphate(2-) is used to produce D-glyceraldehyde 3-phosphate(2-), acetaldehyde.
Each of ALDH1B1, ALDH3A1, ALDH3B1, ALDH3B2 controls production of acetyl-CoA(4-).
DERA controls production of D-glyceraldehyde 3-phosphate(2-), acetaldehyde [PMID 25229427].
PGM2 controls production of 2-deoxy-D-ribofuranose 5-phosphate(2-) [PMID 17804405].
acetaldehyde reacts with coenzyme A(4-).

Genes (6): ALDH1B1, ALDH3A1, ALDH3B1, ALDH3B2, DERA, PGM2
Small molecules (6): 2-deoxy-D-ribofuranose 5-phosphate(2-); 2-deoxy-alpha-D-ribose 1-phosphate(2-); D-glyceraldehyde 3-phosphate(2-); acetaldehyde; acetyl-CoA(4-); coenzyme A(4-)

Pathway: 2'-deoxy-alpha-D-ribose 1-phosphate degradation